Organism: Homo sapiens
Source: CollecTRI2 (part 1 of 7)
Regulator class: DNA-binding transcription factor
Content: signed links from curated resources and from text mining of abstracts (ExTRI2); counts in brackets are statements of an increase or a decrease

Activated targets (1739):
- A2M: ExTRI2 (4 up, 1 down); PMID 11466367, 9266835, 12399113
- AADAC: ExTRI2; PMID 30825385
- ABCB1: ExTRI2, TFactS, DoRothEA_A (110 up, 26 down); PMID 12527911, 29693201, 20858479, 29456667, 32299816, 28771725, 30962310, 30121250 and 117 more
- ABCB4: ExTRI2 (3 up, 0 down); PMID 24948812, 11960367, 20051532
- ABCC1: ExTRI2 (8 up, 0 down); PMID 29115482, 27878697, 34933679, 19856104, 33775688, 37303491
- ABCC2: ExTRI2 (8 up, 4 down); PMID 24948812, 26292095, 23381786, 25890497, 33461143, 31976833, 29643332, 28216505 and 2 more
- ABCC8: ExTRI2 (2 up, 0 down); PMID 37848729, 29617457
- ABCG2: ExTRI2 (20 up, 2 down); PMID 27264047, 29274627, 20705611, 33773562, 20600004, 23381786, 25139413, 37030434 and 8 more
- ACAT1: ExTRI2 (4 up, 0 down); PMID 27004848, 19189937, 25522268
- ACE2: ExTRI2 (6 up, 3 down); PMID 34171382, 32913304, 33747178, 34867400, 35817244, 32463098
- ACHE: ExTRI2 (2 up, 0 down); PMID 33163344, 35129858
- ACIN1: ExTRI2; PMID 19615784
- ACKR3: ExTRI2 (6 up, 0 down); PMID 23352615, 24325913, 19623653, 20887389, 35165253
- ACLY: ExTRI2 (3 up, 0 down); PMID 33204395, 31150280, 34831186, 34122722
- ACOD1: ExTRI2 (3 up, 0 down); PMID 35586249, 32601305, 37115931
- ACP3: ExTRI2 (2 up, 0 down); PMID 15240830, 23698773
- ACP5: ExTRI2 (3 up, 0 down); PMID 33756295, 23178987, 38014468, 36462163
- ACSL1: ExTRI2 (3 up, 0 down); PMID 36054206, 28359761
- ACSL3: ExTRI2; PMID 37920878
- ACSS3: ExTRI2; PMID 37920878
- ACTA1: ExTRI2 (10 up, 1 down); PMID 18790992, 31088682, 36852808, 28339089, 37394155, 36615756, 25749779, 36442621 and 4 more
- ACTA2: ExTRI2 (4 up, 2 down); PMID 26722396, 31797546, 17640975, 26845355, 32070876, 26940740, 34379869
- ACTN1: ExTRI2; PMID 33039053, 25844669
- ACTN4: ExTRI2 (2 up, 0 down); PMID 29706658, 30879239, 35756932
- ADAM12: ExTRI2 (7 up, 0 down); PMID 20688878, 20176000
- ADAM17 (ADAM metallopeptidase domain 17): ExTRI2 (8 up, 0 down); PMID 30709842, 26514426, 37185939, 24196392, 15647744, 17999917
- ADAM9: ExTRI2; PMID 32210761
- ADAMTS13: NTNU Curated (2 up, 0 down); PMID 23212617
- ADAMTS4: ExTRI2 (23 up, 0 down); PMID 37216221, 25494317, 37662374, 23602832, 37354697, 18050214, 26438479, 16798739 and 11 more
- ADAMTS5: ExTRI2 (14 up, 1 down); PMID 28570296, 31840212, 25494317, 31497227, 26438479, 23963448, 16798739, 33155655 and 7 more
- ADAMTS7: ExTRI2 (3 up, 0 down); PMID 27516213, 23928557
- ADAMTS9 (ADAM metallopeptidase with thrombospondin type 1 motif 9): ExTRI2 (4 up, 1 down); PMID 25760020, 23175174
- ADGRE5: ExTRI2 (2 up, 0 down); PMID 30622051
- ADH1A: ExTRI2; PMID 37806378
- ADH5 (alcohol dehydrogenase 5 (class III), chi polypeptide): ExTRI2 (2 up, 0 down); PMID 24654711
- ADIPOQ: ExTRI2 (6 up, 0 down); PMID 28946816, 29509263, 19109202, 19013780, 26656720, 26687459, 29037210, 20581092
- ADM: ExTRI2; PMID 16533170
- ADORA1: ExTRI2 (6 up, 0 down); PMID 17869311, 17350174, 15272017
- ADORA2A: ExTRI2 (8 up, 0 down); PMID 17869311, 17082635, 24124453, 19477908, 33233484, 23328845, 16022683
- ADORA3: ExTRI2 (5 up, 0 down); PMID 17216675, 19426966, 19639290, 18636149
- ADRB2: ExTRI2 (2 up, 0 down); PMID 11597920
- AGER: ExTRI2 (38 up, 0 down); PMID 31629469, 21126167, 25832424, 26768594, 15893388, 15878629, 34295799, 21317562 and 26 more
- AGGF1: ExTRI2 (4 up, 0 down); PMID 29641288
- AGPS (alkylglycerone phosphate synthase): ExTRI2; PMID 29805677
- AGT: ExTRI2 (18 up, 0 down); PMID 16037294, 23407882, 21282554, 19193728, 2174352, 25148826, 10828755, 1707127 and 8 more
- AGTR1: ExTRI2 (16 up, 0 down); PMID 30537127, 24244341, 37917764, 11034947, 27208880, 25198883, 36327673, 24336063 and 3 more
- AGTRAP: ExTRI2 (4 up, 0 down); PMID 20554912, 24218433
- AHR: ExTRI2, GEREDB (6 up, 1 down); PMID 17823304, 24236236, 24302727, 30283437, 34160206, 32678826, 11470802
- AHRR: ExTRI2; PMID 11423533, 34884515
- AHSG: ExTRI2 (9 up, 1 down); PMID 20482516, 23948064, 36569120, 31246318, 28797566, 29763604
- AICDA: ExTRI2 (35 up, 1 down); PMID 17242162, 14978013, 30333118, 23181381, 17404578, 25849121, 18691581, 20878190 and 19 more
- AIF1: ExTRI2 (4 up, 0 down); PMID 21479220, 31461951, 29361881
- AIM2: ExTRI2 (4 up, 0 down); PMID 29844574, 29510138, 34006824, 36417102, 27058421
- AIRE: ExTRI2 (3 up, 0 down); PMID 10925280, 10940877, 34192561, 29872433
- AKIP1: ExTRI2 (2 up, 0 down); PMID 23604637, 32401379
- AKIRIN2: ExTRI2; PMID 35413928
- AKR1B1: ExTRI2 (7 up, 0 down); PMID 18588981, 18325349, 10075698, 15928807, 21355597
- AKR7A2: ExTRI2; PMID 30817976
- AKT1: ExTRI2 (38 up, 6 down); PMID 33028811, 17537803, 27415427, 33648290, 23205493, 34007158, 26453509, 36845732 and 50 more
- AKT2: ExTRI2 (2 up, 1 down); PMID 12048203, 27825087, 30980807, 20514445
- AKT3: ExTRI2; PMID 31383783
- ALCAM: ExTRI2 (4 up, 1 down); PMID 21572107, 21508219, 27252538, 31883226, 27494849
- ALDH1A2: ExTRI2; PMID 18495959, 29074539
- ALDH1L2: ExTRI2; PMID 35597868
- ALKBH5: ExTRI2; PMID 34631277
- ALOX12: ExTRI2; PMID 7729529, 33658823
- ALOX15: ExTRI2 (2 up, 0 down); PMID 27594770, 11225735
- ALOX5: ExTRI2 (10 up, 0 down); PMID 25954132, 20554538, 22355367, 16387690, 23720274, 20187708, 16689995, 22293202
- ALOX5AP: ExTRI2 (6 up, 0 down); PMID 15625306, 20194722, 18945963
- ALPL: ExTRI2; PMID 27441657
- ALPP: ExTRI2 (9 up, 4 down); PMID 24810405, 16728240, 29442020, 20004646, 25798067, 35062861, 32722241, 22738794 and 2 more
- ALX4: ExTRI2; PMID 33304758
- AMH: ExTRI2 (2 up, 1 down); PMID 12917325, 21693691, 15383177
- ANG: ExTRI2 (5 up, 0 down); PMID 22396537, 35955934, 18310225, 23843609, 31308149
- ANGPT1: ExTRI2 (2 up, 0 down); PMID 15694363, 22508858
- ANGPT2: ExTRI2 (2 up, 0 down); PMID 10708557, 25779598, 37475697, 36184060
- ANGPTL2: ExTRI2; PMID 31214838
- ANGPTL4: ExTRI2 (3 up, 0 down); PMID 30518876, 35224159, 23443317
- ANKRD2: ExTRI2 (2 up, 0 down); PMID 20442316
- ANXA1: ExTRI2 (3 up, 1 down); PMID 22613333, 28285358, 29705927, 18684973
- ANXA2: ExTRI2; PMID 31695759, 22069124
- ANXA4: ExTRI2; PMID 33761465, 12960510
- ANXA5: ExTRI2; PMID 29520611
- APC: ExTRI2; PMID 26381186, 12574341
- APEX1: ExTRI2 (5 up, 0 down); PMID 33410354, 37364176, 23525727, 10932159, 15539619, 24659138, 11420300
- APOA4: ExTRI2; PMID 28821873
- APOB: ExTRI2; PMID 26059504
- APOBEC2: ExTRI2; PMID 16427049
- APOBEC3A: ExTRI2; PMID 34389714
- APOBEC3B: ExTRI2 (13 up, 0 down); PMID 34704004, 27577680, 26420215, 33323971, 30631898, 36766673
- APOH: ExTRI2 (2 up, 0 down); PMID 20665665
- APP: ExTRI2 (36 up, 6 down); PMID 9361293, 20201822, 19422822, 10777610, 21738321, 22654105, 33958632, 12675907 and 29 more
- AQP1: ExTRI2 (4 up, 1 down); PMID 35458572, 24028651, 29301341
- AQP4: ExTRI2 (9 up, 0 down); PMID 26546505, 32182968, 35260880, 35982135, 26119880, 21204635, 35088218
- AQP8: ExTRI2; PMID 32705263
- AQP9: ExTRI2 (2 up, 0 down); PMID 26119880
- AR: ExTRI2 (23 up, 6 down); PMID 26152187, 19628766, 17975021, 12706288, 34984192, 12841583, 28223364, 36982155 and 19 more
- AREG: ExTRI2; PMID 22451941, 24196392
- ARG1: ExTRI2 (2 up, 1 down); PMID 32391436, 30084534, 38043934, 33828480
- ARG2: ExTRI2; PMID 33483748
- ARHGEF26: ExTRI2; PMID 26764186
- ARID5A: ExTRI2; PMID 28168301, 31867000
- ARL2BP (ARF like GTPase 2 binding protein): ExTRI2 (3 up, 0 down); PMID 27147748
- ARNT (aryl hydrocarbon receptor nuclear translocator): ExTRI2; PMID 29926531
- ASB2: ExTRI2; PMID 34763718
- ASB4: ExTRI2; PMID 21506136
- ASCL1 (achaete-scute family bHLH transcription factor 1): ExTRI2; PMID 32376950
- ASPH: ExTRI2; PMID 15798210
- ASPN: ExTRI2; PMID 34379869
- ASPRV1: ExTRI2 (2 up, 0 down); PMID 29352261
- ATF2: ExTRI2 (2 up, 0 down); PMID 18752500, 30763583
- ATF3: ExTRI2 (2 up, 1 down); PMID 29476964, 15199129, 23896517, 33299340
- ATF5 (activating transcription factor 5): ExTRI2 (2 up, 0 down); PMID 36621538, 18832568
- ATF6: ExTRI2; PMID 34971586
- ATG12: ExTRI2; PMID 34439521
- ATG14: ExTRI2; PMID 34439521
- ATG3: ExTRI2; PMID 30081297
- ATG5: ExTRI2 (2 up, 0 down); PMID 34658787, 32666312, 29852453, 31837323, 33093650, 34410580
- ATG7: ExTRI2; PMID 30081297
- ATL1: ExTRI2; PMID 26940740
- ATM: ExTRI2 (4 up, 1 down); PMID 19502793, 22096476, 25661319, 29678153, 21908405
- ATP2A3: ExTRI2; PMID 29279319
- ATP6AP2: ExTRI2 (4 up, 0 down); PMID 29021196, 23734002
- AXL: ExTRI2; PMID 17440102
- B2M: ExTRI2 (2 up, 0 down); PMID 12480693, 15185841
- B3GAT2: ExTRI2; PMID 15090468
- B3GNT5: ExTRI2; PMID 26144047
- B4GALNT1: ExTRI2; PMID 36402996
- BAALC: ExTRI2; PMID 24736457
- BACE1: ExTRI2 (46 up, 13 down); PMID 24874077, 29961672, 20211007, 30411846, 34951366, 32920833, 23951005, 18263584 and 33 more
- BACE2 (beta-secretase 2): ExTRI2; PMID 31856384
- BACH2: ExTRI2 (2 up, 0 down); PMID 26522720
- BAG3: ExTRI2 (9 up, 0 down); PMID 7207509, 22020323, 27075172, 22302993, 29962275
- BAG4: ExTRI2; PMID 11225847, 19843862
- BAK1: ExTRI2 (3 up, 0 down); PMID 17991745, 23140284
- BANP: ExTRI2; PMID 18981184
- BATF (basic leucine zipper ATF-like transcription factor): ExTRI2 (4 up, 0 down); PMID 36982699, 10429136, 15226448, 11279141
- BAX (BCL2 associated X, apoptosis regulator): ExTRI2 (40 up, 29 down); PMID 12065643, 11928223, 23334076, 35529858, 34434269, 11420692, 25633045, 23935664 and 80 more
- BBC3 (BCL2 binding component 3): ExTRI2 (33 up, 1 down); PMID 19444283, 24065225, 27338072, 15102862, 32080167, 30524942, 23945234, 30185800 and 17 more
- BCAR1: ExTRI2; PMID 23287717
- BCCIP: ExTRI2; PMID 18440304
- BCL2: ExTRI2, GEREDB (264 up, 46 down); PMID 19433448, 19373868, 10794524, 23423712, 24178239, 12032828, 18472640, 22859062 and 459 more
- BCL2A1: ExTRI2 (44 up, 4 down); PMID 10049353, 15592513, 34572895, 12665576, 16525497, 10733571, 15246562, 17724464 and 57 more
- BCL2L1: ExTRI2 (242 up, 13 down); PMID 16751281, 21219576, 11523242, 12578565, 24760075, 20454508, 10733571, 10482545 and 345 more
- BCL2L12: ExTRI2; PMID 17431130
- BCL2L15: ExTRI2; PMID 23103562
- BCL2L2: ExTRI2 (3 up, 0 down); PMID 16924235, 15611130, 36853387
- BCL3: ExTRI2 (18 up, 1 down); PMID 14530344, 18815299, 29973688, 11387332, 12586626, 25089799, 12902482, 17963943 and 8 more
- BCLAF1: ExTRI2 (3 up, 1 down); PMID 26794446, 29969367, 21454709
- BDKRB1: ExTRI2 (11 up, 0 down); PMID 9593764, 22092568, 29574744, 10614986, 12063295, 19661485
- BDNF: ExTRI2 (28 up, 5 down); PMID 17727632, 18445478, 28615695, 29844123, 28771341, 16337157, 19735291, 33951907 and 23 more
- BECN1: ExTRI2, NTNU Curated (20 up, 3 down); PMID 24316970, 21567392, 25239807, 25895124, 19289499, 37442494, 22899934, 34439521 and 18 more
- BGN: ExTRI2 (7 up, 0 down); PMID 15536164, 26550454, 35008869, 9224513, 35743123
- BHLHE40: NTNU Curated; PMID 22967044
- BID: ExTRI2; PMID 19960011, 20576605, 12063557
- BIN1: ExTRI2; PMID 10036185
- BIRC2: ExTRI2 (53 up, 1 down); PMID 16082387, 27401290, 15572357, 17626072, 19623659, 19735878, 21715489, 27449564 and 89 more
- BIRC3: ExTRI2, NTNU Curated (128 up, 4 down); PMID 16982744, 12676792, 28574503, 31972002, 9294162, 16154993, 23956783, 37289679 and 171 more
- BIRC5: ExTRI2 (14 up, 2 down); PMID 21219576, 28139689, 24804677, 15880597, 15729715, 16969492, 21325633, 16924232 and 15 more
- BIRC6: ExTRI2; PMID 23103562
- BIRC7 (baculoviral IAP repeat containing 7): ExTRI2; PMID 27448305, 24925528, 28617432, 27357419, 26286834
- BLK: ExTRI2; PMID 19351960, 9660839, 24091983, 22696686
- BMI1: ExTRI2 (8 up, 0 down); PMID 17148591, 26370441, 24572994, 29917185, 25749383, 30606669, 30286469
- BMP2: ExTRI2 (48 up, 0 down); PMID 12759356, 19140318, 23928875, 15851600, 18942118, 26308798, 21325271, 24810405 and 22 more
- BMP4: ExTRI2 (7 up, 3 down); PMID 22595769, 22441665, 12579020, 17213286, 27144394, 29434762, 18942118, 19325147
- BMP6: ExTRI2; PMID 24518599
- BMP7: ExTRI2; PMID 28885620
- BPIFA1: ExTRI2 (4 up, 1 down); PMID 23285237, 21054862
- BRCA1: ExTRI2 (2 up, 1 down); PMID 24040035, 19934314, 29852322
- BRCA2: ExTRI2 (5 up, 0 down); PMID 10961992, 34952473, 10760591, 18990703
- BRD2: ExTRI2; PMID 30300821
- BRD4: ExTRI2 (4 up, 1 down); PMID 35002741, 32527308, 30321559, 30300821, 29415456, 27793799
- BRINP3: ExTRI2; PMID 25251368
- BSG: ExTRI2 (15 up, 0 down); PMID 29154780, 20451562, 16002723, 22140092, 20810913, 34440867, 21327328, 28261097 and 3 more
- BST2: ExTRI2 (3 up, 0 down); PMID 7159099, 31556466
- BTG2: ExTRI2 (5 up, 1 down); PMID 23876794, 31489800, 15378000, 29191014, 28251885, 24981574, 34217312, 34557203
- BTK: ExTRI2 (7 up, 0 down); PMID 18292289, 19290921, 15501956, 24357726, 26254443, 19606213
- BTRC: ExTRI2 (4 up, 0 down); PMID 34197030, 27476970, 19843862
- C16orf82: ExTRI2 (2 up, 0 down); PMID 37086012
- C2CD4A: ExTRI2; PMID 15527968
- C3: ExTRI2 (3 up, 0 down); PMID 30246940, 32238563, 30525075, 37249005, 25533482
- C3AR1: ExTRI2; PMID 35837068
- C5AR1: ExTRI2 (2 up, 0 down); PMID 33197304, 37323177
- C9orf72: ExTRI2; PMID 29055436
- CACNA1H: ExTRI2; PMID 25573237
- CADM1: ExTRI2 (4 up, 0 down); PMID 30837480, 24722448
- CALB1: ExTRI2; PMID 10414954
- CALCA: ExTRI2 (6 up, 0 down); PMID 21352816, 32276265, 15319367, 17481780, 20141542, 38177990
- CALM3: ExTRI2 (6 up, 0 down); PMID 16249517, 20164172, 7513430, 33710297, 17657162, 30388208
- CALR: ExTRI2; PMID 29679556
- CAMP: ExTRI2 (16 up, 0 down); PMID 28872665, 23856934, 19439978, 33810460, 23230267, 29672953, 26113114, 33509002 and 3 more
- CAPN2: ExTRI2; PMID 22069124
- CAPN6: ExTRI2; PMID 37243758
- CARD10: ExTRI2; PMID 34190011, 24985472
- CARD11: ExTRI2; PMID 26546572, 29891112, 22397314, 28115366, 30071522, 36446869
- CARD8: ExTRI2; PMID 17878386
- CASP1: ExTRI2 (23 up, 0 down); PMID 25907558, 35293848, 26174535, 37026001, 25815426, 32104285, 9218757, 34997266 and 17 more
- CASP14: ExTRI2; PMID 18424262
- CASP3: ExTRI2 (30 up, 11 down); PMID 25910628, 30655851, 31813339, 31864713, 20035051, 21751149, 33280472, 20056115 and 47 more
- CASP4: ExTRI2 (6 up, 0 down); PMID 25695505, 28587409
- CASP5: ExTRI2; PMID 21191419
- CASP8: ExTRI2 (6 up, 3 down); PMID 20154269, 25791937, 20593956, 12219002, 34356509, 28779128, 9733516, 10454539 and 5 more
- CASP9: ExTRI2 (7 up, 2 down); PMID 32225068, 20056115, 31638199, 34910443, 27084536, 16716309, 16046551, 16098144
- CASR: ExTRI2 (2 up, 0 down); PMID 33259138, 24176760, 27563892
- CAST: ExTRI2 (6 up, 0 down); PMID 22288381, 23773963
- CAT: ExTRI2 (14 up, 1 down); PMID 11340302, 8625304, 21284490, 18992726, 10094826, 11728812, 37759979, 14669993 and 8 more
- CAV1: ExTRI2 (12 up, 2 down); PMID 37048092, 19308997, 18077459, 12213581, 36935311, 30707892, 27289030, 36327673 and 4 more
- CBR1: ExTRI2; PMID 28681587
- CCDC50 (coiled-coil domain containing 50): ExTRI2; PMID 33536903
- CCL1 (C-C motif chemokine ligand 1): ExTRI2, CytReg (8 up, 0 down); PMID 17900530, 19302817, 8207245, 33808264, 36912612, 9163346
- CCL11: ExTRI2 (37 up, 3 down); PMID 16428072, 15972682, 10586089, 18714023, 11076795, 35614068, 23562811, 12854631 and 29 more
- CCL13: ExTRI2; PMID 10049733, 22157716, 21778270
- CCL15: ExTRI2 (3 up, 0 down); PMID 16364464, 15179048
- CCL16: ExTRI2 (2 up, 0 down); PMID 28598999, 32319559
- CCL17: ExTRI2, CytReg (40 up, 3 down); PMID 19122653, 33264064, 34208434, 32038772, 33652742, 18604255, 11306430, 28949055 and 29 more
- CCL19: ExTRI2, TRRUST, CytReg, GEREDB, DoRothEA_A (14 up, 0 down); PMID 20953353, 17182562, 12820969, 15470505, 19655301, 25656506, 19502791, 31523027 and 4 more
- CCL2: ExTRI2 (5 up, 1 down); PMID 31618101, 37784415, 32622933, 9250151, 37556943, 32433206
- CCL20: ExTRI2, CytReg (103 up, 0 down); PMID 19303953, 19710093, 15236187, 12023359, 25202827, 16409294, 25918170, 26150530 and 85 more
- CCL21: ExTRI2, TRRUST, CytReg, DoRothEA_A (4 up, 0 down); PMID 20953353, 15470505, 19502791, 33158173, 14617751, 22593548
- CCL22: ExTRI2, CytReg (46 up, 6 down); PMID 19122653, 12820969, 21085923, 33264064, 16932746, 32278046, 33710805, 34208434 and 29 more
- CCL23: ExTRI2; PMID 17368823
- CCL25: ExTRI2 (2 up, 0 down); PMID 35782530, 21368655
- CCL27: ExTRI2 (10 up, 0 down); PMID 16978841, 15598438, 21993219, 16433680, 15577845, 17581202, 16275389, 20883179
- CCL28 (C-C motif chemokine ligand 28): ExTRI2 (6 up, 0 down); PMID 15246961, 16581045, 31557129, 16290206, 16433680
- CCL3: ExTRI2 (39 up, 3 down); PMID 23233369, 31260942, 15842806, 24989845, 23633492, 27286066, 17494633, 12165280 and 39 more
- CCL4: ExTRI2 (31 up, 1 down); PMID 27737814, 36881904, 12458047, 30964608, 29669317, 18199646, 25264740, 12068083 and 22 more
- CCL4L2: ExTRI2 (2 up, 0 down); PMID 19796012, 29806631
- CCL5: ExTRI2, CytReg (200 up, 6 down); PMID 12820969, 25523420, 11478739, 12917470, 19172384, 22653339, 19629561, 11295116 and 176 more
- CCL7: ExTRI2 (8 up, 1 down); PMID 18418217, 23374966, 12854631, 35470579, 18603409, 33889575
- CCL8: ExTRI2 (5 up, 1 down); PMID 36136589, 31229524, 31263103, 33741452, 17386409, 21778270
- CCN2: ExTRI2 (19 up, 7 down); PMID 20409024, 28798388, 20810452, 17965732, 19457704, 18037917, 23254997, 19764552 and 12 more
- CCN3 (cellular communication network factor 3): ExTRI2; PMID 31545412
- CCN4: ExTRI2; PMID 29689497
- CCNA2: ExTRI2 (3 up, 0 down); PMID 21764057, 36283853, 12640121
- CCNB1: ExTRI2 (12 up, 2 down); PMID 28341744, 11861406, 17409430, 17604336, 21901145, 25573280, 15517870, 28969015 and 10 more
- CCNB2: ExTRI2; PMID 17452529, 28969015
- CCND1: ExTRI2, NTNU Curated (231 up, 23 down); PMID 16260626, 18174238, 24302614, 16481354, 23776433, 10409765, 36273585, 20715105 and 333 more
- CCND2: ExTRI2 (16 up, 0 down); PMID 22859062, 18504428, 14978074, 11313274, 21790895, 21637860, 28127258, 11314046 and 8 more
- CCND3: ExTRI2; PMID 19728335, 15561889, 23300567
- CCNE1: ExTRI2 (3 up, 0 down); PMID 25289861, 25732226, 29044221
- CCNE2: ExTRI2; PMID 23181557
- CCNL2: ExTRI2; PMID 17179947
- CCR1: ExTRI2 (3 up, 0 down); PMID 11967342, 17546589, 14764702
- CCR2: ExTRI2 (12 up, 2 down); PMID 26799633, 22207688, 24344240, 19166999, 35834956, 29258824, 28409543, 11279141 and 4 more
- CCR3: ExTRI2 (3 up, 1 down); PMID 11694538, 16604092
- CCR4: ExTRI2; PMID 31972002, 27356745, 28645139
- CCR5 (C-C motif chemokine receptor 5): ExTRI2 (7 up, 0 down); PMID 29794461, 36301668, 9840284, 24576401, 12745546, 19469019, 18511806, 27743458
- CCR6: ExTRI2; PMID 25201147
- CCR7: ExTRI2 (28 up, 0 down); PMID 12676792, 12208876, 17337767, 15226448, 19164127, 22158872, 21071608, 25797200 and 17 more
- CCR8: ExTRI2 (2 up, 0 down); PMID 37935468, 33589525
- CCRL2: ExTRI2; PMID 22696441
- CD14: ExTRI2 (9 up, 0 down); PMID 18180316, 34829669, 20092898, 23152895, 18703421, 11460313, 12482856, 25481858
- CD163: ExTRI2 (5 up, 0 down); PMID 34146541, 22807450, 33233484, 36857852, 35053345, 26970370
- CD200 (CD200 molecule): ExTRI2 (4 up, 0 down); PMID 20833375, 26773707, 19386363
- CD209: ExTRI2; PMID 22675249, 12957386, 27792919
- CD226: ExTRI2; PMID 29202043
- CD248 (CD248 molecule): ExTRI2; PMID 31746054
- CD274: ExTRI2 (122 up, 6 down); PMID 37124491, 35414780, 33324403, 22670772, 25844720, 35523402, 23585913, 35203471 and 100 more
- CD34: ExTRI2; PMID 21076069
- CD38: ExTRI2 (14 up, 0 down); PMID 31035088, 17322278, 20736369, 35597525, 16571778, 22027397, 18341691, 22556157 and 8 more
- CD3E: ExTRI2; PMID 17195214
- CD40 (CD40 molecule): ExTRI2, TRRUST, GEREDB, DoRothEA_A (63 up, 5 down); PMID 11027342, 12530984, 19118532, 11751910, 11830590, 17507309, 18187173, 35597525 and 55 more
- CD40LG: ExTRI2 (19 up, 0 down); PMID 11529914, 12738634, 17567982, 16099873, 23999542, 19258594, 10510350, 10949181 and 9 more
- CD44: ExTRI2 (23 up, 1 down); PMID 23226410, 25184276, 26918621, 25094049, 18600306, 36982699, 26987843, 10429136 and 19 more
- CD46: ExTRI2 (4 up, 0 down); PMID 22293503, 14512080, 23647513
- CD47: ExTRI2 (5 up, 0 down); PMID 25902734, 36414917, 35314680, 18812189, 12411322, 34512146
- CD48: ExTRI2; PMID 7815555
- CD55: ExTRI2 (11 up, 1 down); PMID 37249005, 23152895, 36741376, 14511240, 11564806, 22293503, 18579524
- CD59 (CD59 molecule (CD59 blood group)): ExTRI2 (5 up, 0 down); PMID 24338025, 34956875, 26204229
- CD68: ExTRI2; PMID 37418784
- CD69: ExTRI2 (24 up, 1 down); PMID 21990950, 23546309, 29663362, 10480634, 23285252, 21777379, 9580241, 21177920 and 6 more
- CD74: ExTRI2; PMID 29476963, 37335371, 23736979
- CD79A: ExTRI2 (2 up, 0 down); PMID 11369700, 21985363, 32616919
- CD80: ExTRI2, GEREDB (41 up, 2 down); PMID 17442929, 35597525, 15147565, 24107715, 30072102, 10910920, 8642282, 21617192 and 33 more
- CD83: ExTRI2 (17 up, 1 down); PMID 11275263, 19164127, 18755511, 10910920, 12857898, 26129803, 23339870, 19498044 and 8 more
- CD86: ExTRI2, GEREDB (45 up, 2 down); PMID 17442929, 15949284, 15895390, 12603604, 19164127, 10910920, 10586028, 19043204 and 37 more
- CD8A: ExTRI2 (2 up, 1 down); PMID 28193872, 38046568, 28760660
- CDA: ExTRI2; PMID 31932498
- CDC25B: ExTRI2; PMID 17452529
- CDC40: ExTRI2 (2 up, 0 down); PMID 27349221
- CDC42: ExTRI2; PMID 36250981
- CDH11: ExTRI2 (2 up, 0 down); PMID 30987656, 21798287
- CDH13: ExTRI2; PMID 12221085
- CDH2: ExTRI2 (11 up, 4 down); PMID 16132038, 34445544, 27775688, 37394155, 23824089, 28107418, 30621631, 20068166 and 6 more
- CDH5 (cadherin 5): ExTRI2 (4 up, 3 down); PMID 31396656, 38003272, 32426871, 21629247, 34922602, 29390073
- CDK1 (cyclin dependent kinase 1): ExTRI2 (9 up, 0 down); PMID 33707466, 36681899, 30628717, 25573280, 28222396, 20812379, 31693889, 30320402 and 1 more
- CDK2: ExTRI2 (7 up, 1 down); PMID 21769424, 30289175, 28127258, 18160626, 36283853, 18336468
- CDK4 (cyclin dependent kinase 4): ExTRI2 (10 up, 1 down); PMID 24296733, 15699216, 36254600, 27668411, 34017419, 23559092, 28127258, 35049931 and 5 more
- CDK6 (cyclin dependent kinase 6): ExTRI2 (4 up, 2 down); PMID 36254600, 15176996, 18504428, 32645343, 28127258
- CDKN1A: ExTRI2, NTNU Curated (49 up, 16 down); PMID 22777360, 11753650, 29622796, 11973611, 12963987, 21832251, 10825242, 23824821 and 63 more
- CDKN1C: ExTRI2; PMID 36283853
- CDKN2A (cyclin dependent kinase inhibitor 2A): ExTRI2 (2 up, 1 down); PMID 24213573, 24025864, 20887552, 36283853, 27110300
- CDKN2B-AS1: ExTRI2; PMID 31691869, 31639408, 33979709, 34658787, 33093650, 36463340
- CDKN2C (cyclin dependent kinase inhibitor 2C): ExTRI2; PMID 31853279, 36283853
- CDX1: ExTRI2 (2 up, 0 down); PMID 22749770, 15894614
- CDX2: ExTRI2 (18 up, 2 down); PMID 20303354, 16618413, 20443907, 24814920, 25427631, 20436219, 28460480, 30747230 and 6 more
- CEACAM1: ExTRI2 (7 up, 0 down); PMID 30778796, 11306560, 11751883
- CEBPA: ExTRI2 (2 up, 1 down); PMID 19027873, 32664684, 34658787, 31837323, 36463340, 12736252, 33093650, 19454717
- CEBPB: ExTRI2 (4 up, 2 down); PMID 26794446, 12736252, 22134901, 29323736, 20979051, 33299340, 25264740
- CEBPD: ExTRI2 (4 up, 0 down); PMID 17965828, 19800021, 12736252
- CELF2: ExTRI2; PMID 25870297
- CEMIP: ExTRI2 (6 up, 0 down); PMID 22970280, 33473125, 32365591, 25366117
- CFB: ExTRI2 (7 up, 0 down); PMID 2174104, 26984954, 19273909, 29759145, 20413727, 22526919, 26889043
- CFD: ExTRI2; PMID 26687459
- CFHR1: ExTRI2; PMID 35527665
- CFLAR (CASP8 and FADD like apoptosis regulator): ExTRI2 (74 up, 11 down); PMID 28485511, 11359904, 21219576, 25577511, 34693625, 16525497, 11463813, 17988665 and 101 more
- CFTR (CF transmembrane conductance regulator): ExTRI2 (7 up, 0 down); PMID 11114294, 11278608, 24901709, 23640294
- CH25H: ExTRI2 (2 up, 0 down); PMID 34551004, 31083674

Regulator: RELB (RELB proto-oncogene, NF-kB subunit)
